RHEA:62872: (3S)-9,10-dihydroxy-7-methoxy-3-(2-oxopropyl)-1H,3H,4H-naphtho[2,3-c]pyran-1-one + NADPH + O2 + H(+) = semiviriditoxin + NADP(+) + H2O

Participants:
- (3S)-9,10-dihydroxy-7-methoxy-3-(2-oxopropyl)-1H,3H,4H-naphtho[2,3-c]pyran-1-one: CHEBI:146011; formula C17H16O6, charge 0; SMILES COc1cc(O)c2c(O)c3c(cc2c1)C[C@@H](CC(C)=O)OC3=O
- NADPH [NADPH(4−)]: CHEBI:57783; formula C21H26N7O17P3, charge -4; SMILES NC(=O)C1=CN([C@@H]2O[C@H](COP(=O)([O-])OP(=O)([O-])OC[C@H]3O[C@@H](n4cnc5c(N)ncnc54)[C@H](OP(=O)([O-])[O-])[C@@H]3O)[C@@H](O)[C@H]2O)C=CC1
- O2 [dioxygen]: CHEBI:15379; formula O2, charge 0; SMILES O=O
- H(+) [hydron]: CHEBI:15378; formula H, charge 1; SMILES [H+]
- semiviriditoxin: CHEBI:146008; formula C17H16O7, charge 0; SMILES COC(=O)C[C@@H]1Cc2cc3cc(OC)cc(O)c3c(O)c2C(=O)O1
- NADP(+) [NADP(3−)]: CHEBI:58349; formula C21H25N7O17P3, charge -3; SMILES NC(=O)c1ccc[n+]([C@@H]2O[C@H](COP(=O)([O-])OP(=O)([O-])OC[C@H]3O[C@@H](n4cnc5c(N)ncnc54)[C@H](OP(=O)([O-])[O-])[C@@H]3O)[C@@H](O)[C@H]2O)c1
- H2O [water]: CHEBI:15377; formula H2O, charge 0; SMILES O
Reaction SMILES (left to right): COC1=CC2=C/C3=C(C(=O)O[C@H](CC(C)=O)C3)/C(O)=C\2C(O)=C1.NC(=O)C1=CN([C@@H]2O[C@H](COP(=O)([O-])OP(=O)([O-])OC[C@H]3O[C@@H](N4C=NC5=C4N=CN=C5N)[C@H](OP(=O)([O-])[O-])[C@@H]3O)[C@@H](O)[C@H]2O)C=CC1.O=O.[H+]>>COC(=O)C[C@@H]1CC2=C(C(=O)O1)\C(O)=C1\C(O)=CC(OC)=C\C1=C\2.NC(=O)C1=CC=C[N+]([C@@H]2O[C@H](COP(=O)([O-])OP(=O)([O-])OC[C@H]3O[C@@H](N4C=NC5=C4N=CN=C5N)[C@H](OP(=O)([O-])[O-])[C@@H]3O)[C@@H](O)[C@H]2O)=C1.[H]O[H]
Status: approved, chemically balanced.

Enzymes curated in Swiss-Prot (1 proteins, 1 organisms):
- Paecilomyces variotii (Byssochlamys spectabilis): VdtE, FAD-binding monooxygenase VdtE (A0A443HK11; physiological direction left-to-right; experimental; PMID:31045362)

Literature: PMID:31045362
